EC 1.1.1.146: 11beta-hydroxysteroid dehydrogenase (BRENDA) (part 3 of 15)

Kim, K.W.; Wang, Z.; Busby, J.; Tsuruda, T.; Chen, M.; Hale, C.; Castro, V.M.; Svensson, S.; Nybo, R.; Xiong, F.; Wang, M. The role of tyrosine 177 in human 11beta-hydroxysteroid dehydrogenase type 1 in substrate and inhibitor binding: an unlikely hydrogen bond donor for the substrate (2006), Biochim. Biophys. Acta, 1764, 824-830.
Organisms: Homo sapiens
Protein: isozyme 11beta-HSD1
Reaction and mechanism: an 11beta-hydroxysteroid + NADP+ = an 11-oxosteroid + NADPH + H+ (substrate binding and active site structure, isozyme 11beta-HSD1 contains the conserved catalytic motif YSASK, Tyr177 is not a hydrogen bond donor in substrate binding but is involved via hydrophobic interaction, Tyr177 is not involved in determination of substrate specificity)
Natural substrates and products: cortisone + NADPH + H+ -> cortisol + NADP+ (isozyme 11beta-HSD1)
Substrates and products: 11-dehydrocorticosterone + NADPH -> corticosterone + NADP+ (isozyme 11beta-HSD1)
Cofactors: NADPH
Inhibitors (-): carbenoxolone; glycyrrhetinic acid (isozyme 11beta-HSD1 inhibitor, residue Tyr177 is important in binding, molecular modeling)
Variants: Y177A (site-directed mutagenesis, the mutant shows increased Km for cortisone compared to the wild-type enzyme, the mutation reduces the sensitivity to glycyrrhetinic acid inhibition 6-10fold, but not to carbenoxolone); Y177F (site-directed mutagenesis, the mutant shows kinetics similar to the wild-type enzyme); Y177Q (site-directed mutagenesis, the mutant shows increased Km for cortisone compared to the wild-type enzyme, the mutation reduces the sensitivity to glycyrrhetinic acid inhibition 6-10fold, but not to carbenoxolone)
Subunits: comparison of active site structure of isozyme 11beta-HSD1 from different species, overview
Names used: 11beta-HSD1; 11beta-hydroxysteroid dehydrogenase type 1

Xiang, J.; Ipek, M.; Suri, V.; Massefski, W.; Pan, N.; Ge, Y.; Tam, M.; Xing, Y.; Tobin, J.F.; Xu, X.; Tam, S. Synthesis and biological evaluation of sulfonamidooxazoles and beta-keto sulfones: selective inhibitors of 11beta-hydroxysteroid dehydrogenase type I (2005), Bioorg. Med. Chem. Lett., 15, 2865-2869.
Organisms: Homo sapiens
Protein: isozymes 11beta-HSD1 and 11beta-HSD2
Natural substrates and products: cortisone + NADPH + H+ => cortisol + NADP+ (isozyme 11beta-HSD1 catalyzes the forward reaction with cofactor NADPH)
Cofactors: NADPH
Inhibitors (-): 1-(5-oxo-2,5-dihydrofuran-3-yl)urea (specific for isozyme 11beta-HSD1); arylsulfonamidothiazole derivatives (specific for isozyme 11beta-HSD1); BVT-14225 (isozyme 11beta-HSD1 IC50: 52 nM, 1000fold less potent against isozyme 11beta-HSD2)
IC50: 0.000052 mM for BVT-14225 (isozyme 11beta-HSD1 IC50: 52 nM, 1000fold less potent against isozyme 11beta-HSD2, pH and temperature not specified in the publication)
Cloning: stable expression of isozymes 11beta-HSD1 and 11beta-HSD2 in CHO cells

Olson, S.; Aster, S.D.; Brown, K.; Carbin, L.; Graham, D.W.; Hermanowski-Vosatka, A.; LeGrand, C.B.; Mundt, S.S.; Robbins, M.A.; Schaeffer, J.M.; Slossberg, L.H.; Szymonifka, M.J.; Thieringer, R.; Wright, S.D.; Balkovec, J.M. Adamantyl triazoles as selective inhibitors of 11beta-hydroxysteroid dehydrogenase type 1 (2005), Bioorg. Med. Chem. Lett., 15, 4359-4362.
Organisms: Homo sapiens, Mus musculus
Protein: isozymes 11beta-HSD1 and 11beta-HSD2 [Homo sapiens]; Hsd11b1 (P50172), Hsd11b2 (P51661) (Hsd11b1 (P50172): isozymes 11beta-HSD1 and 11beta-HSD2; Hsd11b1 (P50172): isozyme 11beta-HSD1; isozyme 11beta-HSD1; Hsd11b2 (P51661): isozyme 11beta-HSD2; isozyme 11beta-HSD2) [Mus musculus]
Natural substrates and products: cortisol + NAD+ => cortisone + NADH (isozyme 11beta-HSD2 catalyzes the reverse reaction with cofactor NAD+) [Mus musculus]; cortisone + NADPH + H+ => cortisol + NADP+ (isozyme 11beta-HSD1 catalyzes the forward reaction with cofactor NADPH) [Homo sapiens, Mus musculus]
Cofactors: NAD+ (11beta-HSD2) [Mus musculus]; NADPH (11beta-HSD1) [Mus musculus]
Inhibitors (-): 3-((3r,5r,7r)-adamantan-1-yl)-6,7,8,9-tetrahydro-5H-[1,2,4]triazolo[4,3-a]azepine (isozyme 11beta-HSD1 IC50: 74 nM, isozyme 11beta-HSD2 IC50: 0.004 mM) [Homo sapiens, Mus musculus]; 3-(3,4,7-trimethyltricyclo[3.3.1.13,7]dec-1-yl)-6,7,8,9-tetrahydro-5H-[1,2,4]triazolo[4,3-a]azepine (isozyme 11beta-HSD1 IC50: 180 nM, isozyme 11beta-HSD2 IC50: 0.004 mM) [Homo sapiens, Mus musculus]; 3-(3,4-dimethyltricyclo[3.3.1.13,7]dec-1-yl)-6,7,8,9-tetrahydro-5H-[1,2,4]triazolo[4,3-a]azepine (isozyme 11beta-HSD1 IC50: 13 nM, isozyme 11beta-HSD2 IC50: 0.00255 mM) [Homo sapiens, Mus musculus]; 3-(3,5,7-trimethyladamantyl)-6,7,8,9-tetrahydro-5H-[1,2,4]triazolo[4,3-a]azepine (IC50: 118 nM, 11betaHSD1; IC50: above 4000 nM, 11betaHSD2) [Mus musculus]; 3-(3,5-dimethyladamantyl)-6,7,8,9-tetrahydro-5H-[1,2,4]triazolo[4,3-a]azepine (IC50: 104 nM, 11betaHSD1; IC50: above 10000 nM, 11betaHSD2) [Mus musculus]; 3-(3,5-dimethyladamantyl)methyl-6,7,8,9-tetrahydro-5H-[1,2,4]triazolo[4,3-a]azepine (IC50: 50 nM, 11betaHSD1; IC50: above 4000 nM, 11betaHSD2) [Mus musculus]; 3-(3,5-dimethyladamantylmethyl)-6,7,8,9-tetrahydro-5H-[1,2,4]triazolo[4,3-a]azepine (isozyme 11beta-HSD1 IC50: 36 nM, isozyme 11beta-HSD2 IC50: 0.0176 mM) [Homo sapiens, Mus musculus]; 3-(3-bromoadamantyl)-6,7,8,9-tetrahydro-5H-[1,2,4]triazolo[4,3-a]azepine (IC50: 292 nM, 11betaHSD1; IC50: above 4000 nM, 11betaHSD2) [Mus musculus]; 3-(3-bromotricyclo[3.3.1.13,7]dec-1-yl)-6,7,8,9-tetrahydro-5H-[1,2,4]triazolo[4,3-a]azepine (isozyme 11beta-HSD1 IC50: 23 nM, isozyme 11beta-HSD2 IC50: 0.004 mM) [Homo sapiens, Mus musculus]; 3-(3-fluoroadamantyl)-6,7,8,9-tetrahydro-5H-[1,2,4]triazolo[4,3-a]azepine (IC50: 417 nM, 11betaHSD1; IC50: above 4000 nM, 11betaHSD2) [Mus musculus]; 3-(3-fluorotricyclo[3.3.1.13,7]dec-1-yl)-6,7,8,9-tetrahydro-5H-[1,2,4]triazolo[4,3-a]azepine (isozyme 11beta-HSD1 IC50: 37 nM, isozyme 11beta-HSD2 IC50: 0.004 mM) [Homo sapiens, Mus musculus]; 3-(3-hydroxyadamantyl)-6,7,8,9-tetrahydro-5H-[1,2,4]triazolo[4,3-a]azepine (IC50: 1674 nM, 11betaHSD1; IC50: above 4000 nM, 11betaHSD2) [Mus musculus]; 3-(3-phenyladamantyl)-6,7,8,9-tetrahydro-5H-[1,2,4]triazolo[4,3-a]azepine (IC50: 365 nM, 11betaHSD1; IC50: above 4000 nM, 11betaHSD2) [Mus musculus]; 3-(3-phenyltricyclo[3.3.1.13,7]dec-1-yl)-6,7,8,9-tetrahydro-5H-[1,2,4]triazolo[4,3-a]azepine (isozyme 11beta-HSD1 IC50: 2.3 nM, isozyme 11beta-HSD2 IC50: 23 nM) [Homo sapiens, Mus musculus]; 3-(6,7,8,9-tetrahydro-5H-[1,2,4]triazolo[4,3-a]azepin-3-yl)tricyclo[3.3.1.13,7]decan-1-ol (isozyme 11beta-HSD1 IC50: 739 nM, isozyme 11beta-HSD2 IC50: 0.004 mM) [Homo sapiens, Mus musculus]; 3-(adamantan-1-yl)-5,6,7,8-tetrahydro[1,2,4]triazolo[4,3-a]pyridine (isozyme 11beta-HSD1 IC50: 7.8 nM, isozyme 11beta-HSD2 IC50: above 0.003 mM) [Homo sapiens]; 3-(adamantan-1-yl)-5,6,7,8-tetrahydro[1,2,4]triazolo[4,3-a]pyridine (isozyme 11beta-HSD1 IC50: 98 nM, isozyme 11beta-HSD2 IC50: above 0.01 mM) [Mus musculus]; 3-(tricyclo[3.3.1.13,7]dec-1-yl)-6,7,8,9-tetrahydro-5H-[1,2,4]triazolo[4,3-a]azepine (isozyme 11beta-HSD1 IC50: 7.7 nM, isozyme 11beta-HSD2 IC50: 0.004 mM) [Homo sapiens, Mus musculus]; 3-adamant-2-yl-6,7,8,9-tetrahydro-5H-[1,2,4]triazolo[4,3-a]azepine (IC50: 35 nM, 11betaHSD1; IC50: above 4000 nM, 11betaHSD2) [Mus musculus]; 3-adamantyl-5,6,7,8,9,10,11,12,13,14-decahydro[1,2,4]triazolo[4,3-a]azacyclododecine (IC50: 9.2 nM, 11betaHSD1; IC50: above 4000 nM, 11betaHSD2) [Mus musculus]; 3-adamantyl-5,6,7,8,9,10,11,12-octahydro[1,2,4]triazolo[4,3-a]azecine (IC50: 4.6 nM, 11betaHSD1; IC50: about 4000 nM, 11betaHSD2) [Mus musculus]; 3-adamantyl-5,6,7,8,9,10-hexahydro[1,2,4]triazolo[4,3-a]azocine (IC50: 16 nM, 11betaHSD1; IC50: about 10000 nM, 11betaHSD2) [Mus musculus]; 3-adamantyl-5,6,7,8-tetrahydro[1,2,4]triazolo[4,3-a]pyridine (IC50: 1112 nM, 11betaHSD1; IC50: above 10000 nM, 11betaHSD2) [Mus musculus]; 3-adamantyl-6,7,8,9,10,11,12,13-octahydro-5H-[1,2,4]triazolo[4,3-a]azacycloundecine (IC50: 11650 nM, 11betaHSD2; IC50: 2.2 nM, 11betaHSD1) [Mus musculus]
Inhibitors (-): 3-adamantyl-6,7,8,9,10,11-hexahydro-5H-[1,2,4]triazolo[4,3-a]azonine (IC50: 4563 nM, 11betaHSD2; IC50: 8 nM, 11betaHSD1) [Mus musculus]; 3-adamantyl-6,7,8,9-tetrahydro-5H-[1,2,4]triazolo[4,3-a]azepine (IC50: 98 nM, 11betaHSD1; IC50: above 4000 nM, 11betaHSD2) [Mus musculus]; 3-adamantyl-6,7-dihydro-5H-pyrrolo[2,1-c][1,2,4]triazole (IC50: 10000 nM, 11betaHSD2; IC50: 6820 nM, 11betaHSD1) [Mus musculus]; 3-adamantylmethy-5,6,7,8,9,10-hexahydro[1,2,4]triazolo[4,3-a]azocine (IC50: 587 nM, 11betaHSD1; IC50: above 4000 nM, 11betaHSD2) [Mus musculus]; 5-adamantyl-3-benzyl-4-methyl-4H-1,2,4-triazole (IC50: 14 nM, 11betaHSD1; IC50: above 4000 nM, 11betaHSD2) [Mus musculus]; 5-adamantyl-3-butyl-4-methyl-4H-1,2,4-triazole (IC50: 91 nM, 11betaHSD1; IC50: above 4000 nM, 11betaHSD2) [Mus musculus]; 5-adamantyl-3-ethyl-4-propyl-4H-1,2,4-triazole (IC50: 23 nM, 11betaHSD1; IC50: 50 nM, 11betaHSD2) [Mus musculus]; 5-adamantyl-3-methyl-4-butyl-4H-1,2,4-triazole (IC50: 270 nM, 11betaHSD1; IC50: above 4000 nM, 11betaHSD2) [Mus musculus]; 5-adamantyl-3-phenyl-4-methyl-4H-1,2,4-triazole (IC50: 109 nM, 11betaHSD1; IC50: above 4000 nM, 11betaHSD2) [Mus musculus]; 5-adamantyl-3-propyl-4-ethyl-4H-1,2,4-triazole (IC50: 50 nM, 11betaHSD1; IC50: above 4000 nM, 11betaHSD2) [Mus musculus]; adamantyl triazoles (eight derivatives of different ring size, IC50 of 1.4-2180 nM for isozyme 11beta-HSD1, and of 8.7-2000 nM for isozyme 11beta-HSD2, the IC50 value decreases with increasing ring size, overview) [Homo sapiens, Mus musculus]; n-alkyl-substituted adamantyl triazoles (substituted with methyl to butyl groups, IC50: of 3-72 nM for isozyme 11beta-HSD1, and of about 0.004 mM for isozyme 11beta-HSD2, overview) [Homo sapiens, Mus musculus]
IC50: 0.0000022 mM for 3-adamantyl-6,7,8,9,10,11,12,13-octahydro-5H-[1,2,4]triazolo[4,3-a]azacycloundecine (IC50: 2.2 nM, 11betaHSD1) [Mus musculus]; 0.0000046 mM for 3-adamantyl-5,6,7,8,9,10,11,12-octahydro[1,2,4]triazolo[4,3-a]azecine (IC50: 4.6 nM, 11betaHSD1) [Mus musculus]; 0.000008 mM for 3-adamantyl-6,7,8,9,10,11-hexahydro-5H-[1,2,4]triazolo[4,3-a]azonine (IC50: 8 nM, 11betaHSD1) [Mus musculus]; 0.0000092 mM for 3-adamantyl-5,6,7,8,9,10,11,12,13,14-decahydro[1,2,4]triazolo[4,3-a]azacyclododecine (IC50: 9.2 nM, 11betaHSD1) [Mus musculus]; 0.000014 mM for 5-adamantyl-3-benzyl-4-methyl-4H-1,2,4-triazole (IC50: 14 nM, 11betaHSD1) [Mus musculus]; 0.000016 mM for 3-adamantyl-5,6,7,8,9,10-hexahydro[1,2,4]triazolo[4,3-a]azocine (IC50: 16 nM, 11betaHSD1) [Mus musculus]; 0.000023 mM for 5-adamantyl-3-ethyl-4-propyl-4H-1,2,4-triazole (IC50: 23 nM, 11betaHSD1) [Mus musculus]; 0.000035 mM for 3-adamant-2-yl-6,7,8,9-tetrahydro-5H-[1,2,4]triazolo[4,3-a]azepine (IC50: 35 nM, 11betaHSD1) [Mus musculus]; 0.00005 mM for 3-(3,5-dimethyladamantyl)methyl-6,7,8,9-tetrahydro-5H-[1,2,4]triazolo[4,3-a]azepine (IC50: 50 nM, 11betaHSD1) [Mus musculus]; 0.00005 mM for 5-adamantyl-3-propyl-4-ethyl-4H-1,2,4-triazole (IC50: 50 nM, 11betaHSD1) [Mus musculus]; 0.00005 mM for 5-adamantyl-3-ethyl-4-propyl-4H-1,2,4-triazole (IC50: 50 nM, 11betaHSD2) [Mus musculus]; 0.000091 mM for 5-adamantyl-3-butyl-4-methyl-4H-1,2,4-triazole (IC50: 91 nM, 11betaHSD1) [Mus musculus]; 0.000098 mM for 3-adamantyl-6,7,8,9-tetrahydro-5H-[1,2,4]triazolo[4,3-a]azepine (IC50: 98 nM, 11betaHSD1) [Mus musculus]; 0.000104 mM for 3-(3,5-dimethyladamantyl)-6,7,8,9-tetrahydro-5H-[1,2,4]triazolo[4,3-a]azepine (IC50: 104 nM, 11betaHSD1) [Mus musculus]; 0.000109 mM for 5-adamantyl-3-phenyl-4-methyl-4H-1,2,4-triazole (IC50: 109 nM, 11betaHSD1) [Mus musculus]; 0.000118 mM for 3-(3,5,7-trimethyladamantyl)-6,7,8,9-tetrahydro-5H-[1,2,4]triazolo[4,3-a]azepine (IC50: 118 nM, 11betaHSD1) [Mus musculus]; 0.00027 mM for 5-adamantyl-3-methyl-4-butyl-4H-1,2,4-triazole (IC50: 270 nM, 11betaHSD1) [Mus musculus]; 0.000292 mM for 3-(3-bromoadamantyl)-6,7,8,9-tetrahydro-5H-[1,2,4]triazolo[4,3-a]azepine (IC50: 292 nM, 11betaHSD1) [Mus musculus]; 0.000365 mM for 3-(3-phenyladamantyl)-6,7,8,9-tetrahydro-5H-[1,2,4]triazolo[4,3-a]azepine (IC50: 365 nM, 11betaHSD1) [Mus musculus]; 0.000417 mM for 3-(3-fluoroadamantyl)-6,7,8,9-tetrahydro-5H-[1,2,4]triazolo[4,3-a]azepine (IC50: 417 nM, 11betaHSD1) [Mus musculus]; 0.000587 mM for 3-adamantylmethy-5,6,7,8,9,10-hexahydro[1,2,4]triazolo[4,3-a]azocine (IC50: 587 nM, 11betaHSD1) [Mus musculus]; 0.001112 mM for 3-adamantyl-5,6,7,8-tetrahydro[1,2,4]triazolo[4,3-a]pyridine (IC50: 1112 nM, 11betaHSD1) [Mus musculus]; 0.001674 mM for 3-(3-hydroxyadamantyl)-6,7,8,9-tetrahydro-5H-[1,2,4]triazolo[4,3-a]azepine (IC50: 1674 nM, 11betaHSD1) [Mus musculus]; 0.004 mM for 3-adamantyl-5,6,7,8,9,10,11,12-octahydro[1,2,4]triazolo[4,3-a]azecine (IC50: about 4000 nM, 11betaHSD2) [Mus musculus]; 0.004 mM for 3-adamantyl-6,7,8,9-tetrahydro-5H-[1,2,4]triazolo[4,3-a]azepine (IC50: above 4000 nM, 11betaHSD2) [Mus musculus]; 0.004 mM for 3-adamantyl-5,6,7,8,9,10,11,12,13,14-decahydro[1,2,4]triazolo[4,3-a]azacyclododecine (IC50: above 4000 nM, 11betaHSD2) [Mus musculus]; 0.004 mM for 3-adamant-2-yl-6,7,8,9-tetrahydro-5H-[1,2,4]triazolo[4,3-a]azepine (IC50: above 4000 nM, 11betaHSD2) [Mus musculus]; 0.004 mM for 3-(3,5,7-trimethyladamantyl)-6,7,8,9-tetrahydro-5H-[1,2,4]triazolo[4,3-a]azepine (IC50: above 4000 nM, 11betaHSD2) [Mus musculus]; 0.004 mM for 3-(3-phenyladamantyl)-6,7,8,9-tetrahydro-5H-[1,2,4]triazolo[4,3-a]azepine (IC50: above 4000 nM, 11betaHSD2) [Mus musculus]; 0.004 mM for 3-(3-bromoadamantyl)-6,7,8,9-tetrahydro-5H-[1,2,4]triazolo[4,3-a]azepine (IC50: above 4000 nM, 11betaHSD2) [Mus musculus]; 0.004 mM for 3-(3-hydroxyadamantyl)-6,7,8,9-tetrahydro-5H-[1,2,4]triazolo[4,3-a]azepine (IC50: above 4000 nM, 11betaHSD2) [Mus musculus]; 0.004 mM for 3-(3-fluoroadamantyl)-6,7,8,9-tetrahydro-5H-[1,2,4]triazolo[4,3-a]azepine (IC50: above 4000 nM, 11betaHSD2) [Mus musculus]
IC50: 0.004 mM for 3-adamantylmethy-5,6,7,8,9,10-hexahydro[1,2,4]triazolo[4,3-a]azocine (IC50: above 4000 nM, 11betaHSD2) [Mus musculus]; 0.004 mM for 3-(3,5-dimethyladamantyl)methyl-6,7,8,9-tetrahydro-5H-[1,2,4]triazolo[4,3-a]azepine (IC50: above 4000 nM, 11betaHSD2) [Mus musculus]; 0.004 mM for 5-adamantyl-3-butyl-4-methyl-4H-1,2,4-triazole (IC50: above 4000 nM, 11betaHSD2) [Mus musculus]; 0.004 mM for 5-adamantyl-3-propyl-4-ethyl-4H-1,2,4-triazole (IC50: above 4000 nM, 11betaHSD2) [Mus musculus]; 0.004 mM for 5-adamantyl-3-methyl-4-butyl-4H-1,2,4-triazole (IC50: above 4000 nM, 11betaHSD2) [Mus musculus]; 0.004 mM for 5-adamantyl-3-benzyl-4-methyl-4H-1,2,4-triazole (IC50: above 4000 nM, 11betaHSD2) [Mus musculus]; 0.004 mM for 5-adamantyl-3-phenyl-4-methyl-4H-1,2,4-triazole (IC50: above 4000 nM, 11betaHSD2) [Mus musculus]; 0.004563 mM for 3-adamantyl-6,7,8,9,10,11-hexahydro-5H-[1,2,4]triazolo[4,3-a]azonine (IC50: 4563 nM, 11betaHSD2) [Mus musculus]; 0.00682 mM for 3-adamantyl-6,7-dihydro-5H-pyrrolo[2,1-c][1,2,4]triazole (IC50: 6820 nM, 11betaHSD1) [Mus musculus]; 0.01 mM for 3-adamantyl-6,7-dihydro-5H-pyrrolo[2,1-c][1,2,4]triazole (IC50: 10000 nM, 11betaHSD2) [Mus musculus]; 0.01 mM for 3-adamantyl-5,6,7,8,9,10-hexahydro[1,2,4]triazolo[4,3-a]azocine (IC50: about 10000 nM, 11betaHSD2) [Mus musculus]; 0.01 mM for 3-adamantyl-5,6,7,8-tetrahydro[1,2,4]triazolo[4,3-a]pyridine (IC50: above 10000 nM, 11betaHSD2) [Mus musculus]; 0.01 mM for 3-(3,5-dimethyladamantyl)-6,7,8,9-tetrahydro-5H-[1,2,4]triazolo[4,3-a]azepine (IC50: above 10000 nM, 11betaHSD2) [Mus musculus]; 0.01165 mM for 3-adamantyl-6,7,8,9,10,11,12,13-octahydro-5H-[1,2,4]triazolo[4,3-a]azacycloundecine (IC50: 11650 nM, 11betaHSD2) [Mus musculus]
Localisation: endoplasmic reticulum (associated, isozyme 11beta-HSD1) [Homo sapiens, Mus musculus]
Names used: 11beta-HSD1 [Homo sapiens, Mus musculus]; 11beta-HSD2 [Mus musculus]; 11beta-hydroxysteroid dehydrogenase type 1 [Homo sapiens, Mus musculus]; 11beta-hydroxysteroid dehydrogenase type 2 [Mus musculus]

Cherkasova, O.P. Activity of 11beta-hydroxysteroid dehydrogenase in tissues of hypertensive NISAG rats (2006), Bull. Exp. Biol. Med., 141, 30-32.
Organisms: Rattus norvegicus
Protein: isozymes 11beta-HSD1 and 11beta-HSD2, male WAG rats, male hypertensive NISAG rats, i.e. rat strain with hereditary stress-induced arterial hypertension
Substrates and products: corticosterone + NADP+ -> ?
Cofactors: NADP+
Specific activity: plasma corticosterone concentration of WAG and NISAG rats, overview
Source tissue: kidney (renal cortex, 1.5fold higher enzyme activity in hypertensive NISAG rats, i.e. rat strain with hereditary stress-induced arterial hypertension, compared to WAG rats); liver
pH optimum: 8.5 (assay at)
Names used: 11beta-HSD1; 11beta-HSD2

Mai, K.; Kullmann, V.; Bobbert, T.; Maser-Gluth, C.; Moehlig, M.; Baehr, V.; Pfeiffer, A.F.; Spranger, J.; Diederich, S. In vivo activity of 11beta-hydroxysteroid dehydrogenase type 1 and free fatty acid-induced insulin resistance (2005), Clin. Endocrinol. (Oxf.), 63, 442-449.
Organisms: Homo sapiens
Protein: male
Natural substrates and products: cortisone + NADPH + H+ -> cortisol + NADP+ (isozyme 11beta-HSD1, the enzyme seems not to be involved in free fatty acid-induced insulin resistance, overview)
Substrates and products: cortisone + NADPH + H+ -> cortisol + NADP+ (isozyme 11beta-HSD1)
Cofactors: NADPH
Specific activity: in vivo isozyme 11beta-HSD1 activity during heparin/lipid or glucose infusion, overview
Names used: 11beta-HSD1; 11beta-hydroxysteroid dehydrogenase type 1

Jang, C.; Obeyesekere, V.R.; Dilley, R.J.; Alford, F.P.; Inder, W.J. 11beta Hydroxysteroid dehydrogenase type 1 is expressed and is biologically active in human skeletal muscle (2006), Clin. Endocrinol. (Oxf.), 65, 800-805.
Organisms: Homo sapiens
Protein: female and male, isozymes 11beta-HSD1 and 11beta-HSD2
Natural substrates and products: cortisone + NADPH + H+ => cortisol + NADP+ (isozyme 11beta-HSD1 catalyzes the forward reaction with cofactor NADPH)
Cofactors: NADPH
Expression: isozyme 11beta-HSD1, expression analysis
Source tissue: skeletal muscle (isozyme 11beta-HSD1, expression analysis)

Basu, R.; Edgerton, D.S.; Singh, R.J.; Cherrington, A.; Rizza, R.A. Splanchnic cortisol production in dogs occurs primarily in the liver: evidence for substantial hepatic specific 11beta hydroxysteroid dehydrogenase type 1 activity (2006), Diabetes, 55, 3013-3019.
Organisms: Canis lupus familiaris
Natural substrates and products: cortisone + NADPH + H+ => cortisol + NADP+ (pathway overview); high local cortisol concentrations generated via the 11beta-HSD1 pathway within the liver likely contribute to the regulation of hepatic glucose, fat, and protein metabolism
Cofactors: NADPH
Specific activity: splanchnic, visceral, and hepatic net cortisol balance, cortisol uptake, and cortisol production, overview
Source tissue: adipocyte; hepatocyte (primary); liver (hepatic artery, portal vein, and hepatic vein, local cortisol concentrations, overview); viscus (splanchnic activity)
Names used: 11beta hydroxysteroid dehydrogenase type 1; isozyme 11beta-HSD1

Li, W.; Gao, L.; Wang, Y.; Duan, T.; Myatt, L.; Sun, K. Enhancement of cortisol-induced 11beta-hydroxysteroid dehydrogenase type 1 expression by interleukin 1beta in cultured human chorionic trophoblast cells (2006), Endocrinology, 147, 2490-2495.
Organisms: Homo sapiens
Protein: isozyme 11beta-HSD1
Natural substrates and products: cortisone + NADPH + H+ => cortisol + NADP+ (isozyme 11beta-HSD1 catalyzes the forward reaction with cofactor NADPH)
Cofactors: NADPH (11beta-HSD1)
Activators (+): isozyme 11beta-HSD1 is induced by cortisol, mechanism through induction of promoter activity, overview
Localisation: membrane
Source tissue: chorion (chorionic trophoblast cell); trophoblast (chorionic trophoblast cell); uterus (expression of isozyme 11beta-HSD1 in intrauterine tissue, overview); WISH cell (amnion-derived cell line)
pH optimum: 7.4 (assay at)
Temperature optimum: 37 °C (assay at)
Names used: 11beta-HSD1; 11beta-hydroxysteroid dehydrogenase type 1

Ohshima, M.; Ohno, S.; Nakajin, S. Inhibitory effects of some possible endocrine-disrupting chemicals on the isozymes of human 11beta-hydroxysteroid dehydrogenase and expression of their mRNA in gonads and adrenal glands (2005), Environ. Sci., 12, 219-230.
Organisms: Homo sapiens
Inhibitors (-): 4-nonylphenol (inhibition of liver isozyme 11beta-HSD1 and kidney isozyme 11beta-HSD2, 11beta-HSD1 IC50: 49.3 mM, isozyme 11beta-HSD2 IC50: 0.0203 mM); diethylhexyl adipate (inhibition of liver isozyme 11beta-HSD1, IC50: 49.4 mM)
IC50: 49.3 mM for 4-nonylphenol (inhibition of liver isozyme 11beta-HSD1, pH 7.4, 37°C); 49.4 mM for diethylhexyl adipate (inhibition of liver isozyme 11beta-HSD1, pH 7.4, 37°C)
Source tissue: adrenal gland; gonad; liver; ovary; prostate gland; testis
Names used: 11beta-HSD type 1; 11beta-HSD1

Claus, R.; Wagner, A.; Lambert, T. Characterization of 11beta-hydroxysteroid dehydrogenase activity in testicular tissue of control and GnRH-immunized boars as a possible regulator of spermatogenesis (2005), Exp. Clin. Endocrinol. Diabetes, 113, 262-267.
Organisms: Sus scrofa
Protein: Q95L61
Natural substrates and products: cortisone + NADPH + H+ => cortisol + NADP+ (isozyme 11beta-HSD1 catalyzes the forward reaction with cofactor NADPH); the enzyme plays a role in control of cortisol and spermatogenesis
Cofactors: NADPH
Specific activity: isozyme activity in testicular tissue and glucocorticoid concentration, overview, isozyme activity in testicular tissue and glucocorticoid concentration, overview
Expression: isozyme expression analysis
Source tissue: testis (isozyme expression analysis)
Names used: 11beta-HSD 1

Atanasov, A.G.; Dzyakanchuk, A.A.; Schweizer, R.A.; Nashev, L.G.; Maurer, E.M.; Odermatt, A. Coffee inhibits the reactivation of glucocorticoids by 11beta-hydroxysteroid dehydrogenase type 1: a glucocorticoid connection in the anti-diabetic action of coffee? (2006), FEBS Lett., 580, 4081-4085.
Organisms: Homo sapiens
Natural substrates and products: cortisone + NADPH + H+ -> cortisol + NADP+ (isozyme 11beta-HSD1)
Cofactors: NADPH
Inhibitors (-): coffee (Coffea arabica fruit extract, corresponding to an italian espresso, inhibits recombinant and endogenous isozyme 11beta-HSD1 in HEK-293 cells up by 80% at 2% of extract, the inhibitory component is heat-stable with considerable polarity, extract blocks 11beta-HSD1-dependent cortisol formation in vivo preventing the subsequent nuclear translocation of the glucocorticoid receptor and abolishes glucocorticoid-induced expression of the key gluconeogenic enzyme phosphoenolpyruvate carboxykinase, at least part of the anti-diabetic effects of coffee consumption is due to inhibition of 11beta-HSD1-dependent glucocorticoid reactivation, overview, the inhibitory effect on isozyme 11beta-HSD1 is 7-10fold higher compared to isozyme 11beta-HSD2); no inhibition by caffeic acid, chlorogenic acid or trigonelline
pH optimum: 7.4 (assay at)
Temperature optimum: 37 °C (assay at)
Cloning: expression of isozyme 11beta-HSD1 in HEK-293 cells
Names used: 11beta-HSD1; 11beta-hydroxysteroid dehydrogenase type 1

Ogg, D.; Elleby, B.; Norstroem, C.; Stefansson, K.; Abrahmsen, L.; Oppermann, U.; Svensson, S. The crystal structure of guinea pig 11beta-hydroxysteroid dehydrogenase type 1 provides a model for enzyme-lipid bilayer interactions (2005), J. Biol. Chem., 280, 3789-3794.
Organisms: Cavia porcellus
Protein: HSD11B1 (Q6QLL4)
Natural substrates and products: cortisone + NADPH + H+ => cortisol + NADP+ (isozyme 11beta-HSD1 catalyzes the forward reaction with cofactor NADPH)
Cofactors: NADPH
Inhibitors (-): BVT-4584
Localisation: endoplasmic reticulum (the active site of isozyme 11beta-HSD1 is located on the lumen side); endoplasmic reticulum membrane; modeling of enzyme-bilayer interaction structure
Crystal structure: purified recombinant isozyme 11beta-HSD1 in complex with substrate, cofactor and analogue, or inhibitor, 10 mg/ml protein in 20 mM Tris-HCl, pH 8.0, 2mM Tris(carboxyethyl)phosphine, 5% glycerol, 0.5 M guanidinum hydrochloride, 0.05% Anapoe X-100, 0.02 mM cortisone, and 0.04 mM NADP+ analogue 3-aminopyridine adenine dinucleotide phosphate AADP, NADP+, BVT-4584, or cortisone, hanging drop vapour diffusion method, mixing with equal volume of precipitation solution containing 38-40% PEG 550 mono methyl ether, and 0.1 M Bis-Tris, pH 6.5, equlibration against 1 ml precipitation solution, 5-6 days, X-ray diffraction structure determination and analysis at 2.5 A resolution
Cloning: expression of His6-tagged isozyme 11beta-HSD1 in Escherichia coli strain BL21(DE3)
Purification: recombinant His6-tagged isozyme 11beta-HSD1 from Escherichia coli strain BL21(DE3) by metal affinity chromatography
Names used: 11beta-HSD1; 11beta-hydroxysteroid dehydrogenase type 1

Hosfield, D.J.; Wu, Y.; Skene, R.J.; Hilgers, M.; Jennings, A.; Snell, G.P.; Aertgeerts, K. Conformational flexibility in crystal structures of human 11beta-hydroxysteroid dehydrogenase type I provide insights into glucocorticoid interconversion and enzyme regulation (2005), J. Biol. Chem., 280, 4639-4648.
Organisms: Homo sapiens
Substrates and products: cortisol + NADP+ <=> cortisone + NADPH (isozyme 11beta-HSD1, steroid binding structure, overview)
Cofactors: NADP+; NADPH
Inhibitors (-): oxidation of the enzymes disulfides with K3Fe(CN)6 reduces the activity
KM: 0.0096 mM for cortisol (pH 7.5, 22°C, recombinant wild-type isozyme 11beta-HSD1); 0.042 mM for cortisol (pH 7.5, 22°C, recombinant wild-type isozyme 11beta-HSD1 oxidized with K3Fe(CN)6)
kcat: 0.042 s-1 for cortisol (pH 7.5, 22°C, recombinant wild-type isozyme 11beta-HSD1); 0.078 s-1 for cortisol (pH 7.5, 22°C, recombinant wild-type isozyme 11beta-HSD1 oxidized with K3Fe(CN)6)
Subunits: subunit structure and assembly, quarternary structure with interface-closed or interface-opened conformations, overview
pH optimum: 7.5 (assay at)
Temperature optimum: 22 °C (assay at room temperature)
Crystal structure: purified recombinant isozyme 11beta-HSD1 catalytic domain mutant C272S, the nanovolume crystallization method, the reservoir solution contains 20% PEG 3350, and 0.1 M MES, pH 6.2, soaking of crystals in 1 mM lutetium acetate reservoir solution, two crystal forms, X-ray diffraction structure determination and analysis at 1.55-2.45 A resolution
Cloning: cloning from clone 5193867, ATCC clone 7277078, expression of isozyme 11beta-HSD1 catalytic domain mutant C272S, comprising residues 24-292 proceeded by a 17-amino acid-affinity tag, in Escherichia coli strain DH10b-Tir
Purification: recombinant isozyme 11beta-HSD1 catalytic domain mutant C272S from Escherichia coli strain DH10b-Tir by affinity chromatography
Names used: 11beta-HSD1; 11beta-hydroxysteroid dehydrogenase type 1

McCormick, K.L.; Wang, X.; Mick, G.J. Evidence that the 11 beta-hydroxysteroid dehydrogenase (11 beta-HSD1) is regulated by pentose pathway flux. Studies in rat adipocytes and microsomes (2006), J. Biol. Chem., 281, 341-347.
Organisms: Rattus norvegicus
Protein: isozyme 11beta-HSD1
Natural substrates and products: 11-dehydrocorticosterone + NADPH -> corticosterone + NADP+ (isozyme 11beta-HSD1, biological activation of the glucocorticoid); cortisone + NADPH + H+ -> cortisol + NADP+ (isozyme 11beta-HSD1, biological activation of the glucocorticoid); isozyme 11beta-HSD1 is regulated by the pentose phosphate pathway flux, overview
Substrates and products: 11-dehydrocorticosterone + NADPH -> corticosterone + NADP+ (isozyme 11beta-HSD1); cortisone + NADPH + H+ -> cortisol + NADP+ (isozyme 11beta-HSD1)
Cofactors: NADPH
Activators (+): dehydroandrostenedione (activates isozyme 11beta-HSD1 3fold); norepinephrine (activates isozyme 11beta-HSD1 2.5fold)
Localisation: endoplasmic reticulum (intraluminal compartment); microsome
Source tissue: adipocyte; adipose tissue; liver
pH optimum: 7.4 (assay at)
Temperature optimum: 37 °C (assay at)
Names used: 11beta-HSD1; 11beta-hydroxysteroid dehydrogenase type 1

Miguet, L.; Zhang, Z.; Barbier, M.; Grigorov, M.G. Comparison of a homology model and the crystallographic structure of human 11beta-hydroxysteroid dehydrogenase type 1 (11betaHSD1) in a structure-based identification of inhibitors (2006), J. Comput. Aided Mol. Des., 20, 67-81.
Organisms: Homo sapiens
Protein: isozyme 11betaHSD1
Natural substrates and products: cortisone + NADPH + H+ -> cortisol + NADP+ (isozyme 11beta-HSD1)
Substrates and products: 15-deoxy-D12,14-prostaglandin J2 + NADPH -> ? (isozyme 11beta-HSD1)
Cofactors: NADPH
Inhibitors (-): 1-piperidinecarboxylic acid; 11-ketotestosterone; 2'-hydroxyflavanone; 4'-hydroxyflavanone; abietic acid (weak inhibition); benzenesulfonamide; BVT-14225; BVT-2733; chenodeoxycholic acid; Cyclobutanone; ethanone; flavanone; indinavir; methyl {(1S,2S)-3-oxo-2-[(2Z)-pent-2-en-1-yl]cyclopentyl}acetate (weak inhibition); no inhibition by DETC, flavone, and bisphenol A, molecular docking and modeling of enzyme-inhibitor interactions the model can discriminate between known isozyme 11beta-HSD1 inhibitors or substrates and non-inhibitors, inhibitroy binding mode, overview; NSC 112288; NSC 56412; NSC 75617; resorcinol (weak inhibition); rosiglitazone; saquinavir; TZD 2
Subunits: homology modeling and analysis of three-dimensional structure models from crystal structures, model validation, detailed overview
Names used: 11beta-hydroxysteroid dehydrogenase type 1; 11betaHSD1

Gilmour, J.S.; Coutinho, A.E.; Cailhier, J.F.; Man, T.Y.; Clay, M.; Thomas, G.; Harris, H.J.; Mullins, J.J.; Seckl, J.R.; Savill, J.S.; Chapman, K.E. Local amplification of glucocorticoids by 11beta-hydroxysteroid dehydrogenase type 1 promotes macrophage phagocytosis of apoptotic leukocytes (2006), J. Immunol., 176, 7605-7611.
Organisms: Homo sapiens, Mus musculus
Protein: 11beta-HSD1 [Homo sapiens]; male C75BL/6 mice, 11beta-HSD1 [Mus musculus]
Natural substrates and products: 11-dehydrocorticosterone + NADPH -> corticosterone + NADP+ (isozyme 11beta-HSD1) [Mus musculus, Homo sapiens]; cortisone + NADPH + H+ -> cortisol + NADP+ (isozyme 11beta-HSD1) [Mus musculus, Homo sapiens]; local amplification of glucocorticoids by isozyme 11beta-HSD1 promotes macrophage phagocytosis of apoptotic leukocytes [Mus musculus]
Cofactors: NADPH [Mus musculus, Homo sapiens]
Source tissue: macrophage (activity occurs after differentiation of neutrophils to macrophages) [Homo sapiens]; macrophage (derived from bone-marrow, peritoneal macrophages, expression of isozyme 11beta-HSD1, not isozyme 11beta-HSD2) [Mus musculus]; no activity in polymorphonuclear cells [Homo sapiens]
pH optimum: 7.4 (assay at) [Mus musculus, Homo sapiens]
Temperature optimum: 37 °C (assay at) [Mus musculus, Homo sapiens]
Names used: 11 beta-hydroxysteroid dehydrogenase type 1 [Mus musculus, Homo sapiens]; 11beta-HSD1 [Mus musculus, Homo sapiens]

Mazancova, K.; Kopecky, M.; Miksik, I.; Pacha, J. 11beta-Hydroxysteroid dehydrogenase in the heart of normotensive and hypertensive rats (2005), J. Steroid Biochem. Mol. Biol., 94, 273-277.
Organisms: Rattus norvegicus
Natural substrates and products: additional information; comment, then products: effects of hypertension on cardiac steroid metabolism, overview (not stated)
Substrates and products: effects of hypertension on cardiac steroid metabolism, overview; products: (not stated)
Source tissue: cardiomyocyte; heart of normotensive and hypertensive rats, the latter are hyperthrophied and fibrotic and have structural alterations in the coronary circulation, expression of isozymes 11beta-HSD1 and 11beta-HSD2, overview
Organism: Wistar-Kyoto rats and Dahl salt-sensitive and salt-resistant rats, isozymes 11beta-HSD1 and 11beta-HSD2

Ayachi, S.E.; Paulmyer-Lacroix, O.; Verdier, M.; Alessi, M.C.; Dutour, A.; Grino, M. 11beta-Hydroxysteroid dehydrogenase type 1-driven cortisone reactivation regulates plasminogen activator inhibitor type 1 in adipose tissue of obese women (2006), J. Thromb. Haemost., 4, 621-627.
Organisms: Homo sapiens
Protein: obese women
Natural substrates and products: cortisone + NADPH + H+ -> cortisol + NADP+ (biological transformation of inactive cortisone to active cortisol); isozyme 11beta-HSD1-driven cortisone reactivation regulates plasminogen activator inhibitor type 1, PAI-1, in adipose tissue of obese women
Substrates and products: cortisone + NADPH + H+ -> cortisol + NADP+
Cofactors: NADPH
Inhibitors (-): glycyrrhetinic acid
Source tissue: adipose tissue (expression of isozyme 11beta-HSD1, in situ hybridization, overview)
Names used: 11beta-HSD1; 11beta-hydroxysteroid dehydrogenase type 1